Mmp13
Organism: Rattus norvegicus
Protein name: Collagenase 3 (Fragment)

Receptors in cell-cell communication lists:
1. Lrp1 (Prolow-density lipoprotein receptor-related protein 1): listed by ConnectomeDB2025; PMID 10514495, 32694578